Reaction: docosanedioate (MNXM11428) [side 1] = docosanedioate (MNXM11428) [side 2]
Mass and charge balanced. Transport between compartments.
Compounds:
- docosanedioate (MNXM11428; chebi:76299), C22H40O4, charge -2, SMILES O=C([O-])CCCCCCCCCCCCCCCCCCCCC(=O)[O-]

The same reaction in each source database:
- BiGG: Docosanedioicacid [cytosol] = Docosanedioicacid [endoplasmic reticulum]
- BiGG: Docosanedioicacid [extracellular] = Docosanedioicacid [cytosol]
- BiGG: Docosanedioicacid [model boundary] = Docosanedioicacid [extracellular]
- VMH: docosanedioicacid [endoplasmic reticulum] => docosanedioicacid [cytosol]
- VMH: docosanedioicacid [cytosol] => docosanedioicacid [extracellular]

Names: Transport of Docosanedioic Acid by Diffusion; Excretion of Docosanedioic Acid; Exchange of Docosanedioic Acid

Source identifiers: BiGG DOCOSADIACTD, BiGG DOCOSDIACTD, BiGG EX_docosdiac_e, VMH DOCOSADIACTD, VMH DOCOSDIACTD
MetaNetX MNXR155973
